Biosynthesis of DNA-Alkylating Antitumor Natural Products
Biosynthesis of DNA-Alkylating Antitumor Natural Products. Qiu-Yue Nie, et al. Molecules. 2022 Oct;27(19):6387. PMC9570651, F16

Proposed biosynthetic pathway of dihydropyrrole moieties (A), anthranilic acid moieties (B), and assembling two building blocks (C).
